Kinetic measurements of one enzymatic reaction
Bacillus cereus: sphingomyelin phosphodiesterase (EC 3.1.4.12), sph (P09599), sph (P11889), cerB (P33377). Source: Chromogenic assay for the activity of sphingomyelinase from Bacillus cereus and its application to the enzymatic hydrolysis of lysophospholipids (PMID 15516713).
  - forward direction; rate law Michaelis-Menten; pH 7.5, 37 °C; concentration(1-O-Hexadecyl-lyso-sn-glycero-3-phosphocholine) 0.001 M, kcat/Km(1-O-Hexadecyl-lyso-sn-glycero-3-phosphocholine) 1.648e-08 ± 7.833e-10 M^-1 s^-1, kcat 2.983e-06 ± 6.667e-08 s^-1, concentration(unknown compound) 4e-07 to 2.33e-06 mg/ml, Km(1-O-Hexadecyl-lyso-sn-glycero-3-phosphocholine) 0.000181 ± 8e-05 M

Reaction: H2O + 1-O-Hexadecyl-lyso-sn-glycero-3-phosphocholine <-> Choline phosphate + 1-O-Hexadecyl-sn-glycerol (SABIO-RK)